Candidate Homo sapiens genes, from OCR of the figure and alias matching: SIRT1, FOXO3, KEAP1
Candidate Mus musculus genes, from OCR of the figure and alias matching: Apk, Bc1, Sirt1, Foxo3, Keap1, 106821731

Caption: Examples of mechanisms involved in the cellular response to low doses of phytochemicals–on the basis of findings presented in the current review. Phytochemicals can activate kinase cascades, including PKC, MAPK/ERK1/2, PI3K/AKT, which play a critical role in the regulation of cell growth, proliferation, survival, and apoptosis. Downstream effector of these kinases is transcription factor Nrf2, which is released from the complex with keap1 and translocates to the nucleus, binds to ARE and stimulates the expression of cytoprotective proteins, e.g., antioxidant enzymes and phase-2 proteins. SIRT-1 plays a key role in the cellular response to various stressors by activating transcription factor FOXO3, which induces genes encoding cytoprotective proteins. The transcriptional activity of FOXO3 is modulated by both AMPK and SIRT-1. PI3K/AKT is the major pathway mediating cell survival and inhibiting apoptosis. Bcl-2, a pro-survival, anti-apoptotic, and cytoprotective molecule, can be activated directly by chemicals or via PI3K/AKT pathway. AKT—serine/threonine protein kinase; AMPK—AMP-activated protein kinase; ARE—antioxidant response elements; Bcl2—B-cell lymphoma 2; ERK—extracellular signal-regulated kinase protein-serine/threonine kinase; FOXO3—forkhead box O3; KEAP1—Kelch-like ECH-associated protein 1; MAPK—mitogen-activated protein kinase; Nrf2—nuclear factor erythroid 2-related factor 2; PI3K—phosphatidylinositol 3-kinase; PKC—protein kinase C; SIRT1—sirtuin1.
Paper: Biphasic Dose-Response Induced by Phytochemicals: Experimental Evidence. Jadwiga Jodynis-Liebert, et al. J Clin Med. 2020 Mar;9(3):718. PMC7141213, F2
Pathway figure: Examples of mechanisms involved in the cellular response to low doses of phytochemicals–on the basis of findings presented in the current review
